# IFT-A complex
Organism: Homo sapiens
Source: HGNC, mainclass

Members (7):
1. IFT122, IFT140, IFT43, TTC21A, TTC21B, WDR19, WDR35